Pathway figure: Burn Ointment Promotes Cutaneous Wound Healing by Modulating the PI3K/AKT/mTOR Signaling Pathway
Paper: Burn Ointment Promotes Cutaneous Wound Healing by Modulating the PI3K/AKT/mTOR Signaling Pathway. Dali Gan, et al. Front Pharmacol. 2021;12:631102. PMC7982805, F8

Caption: .
